INHBA: pathway-derived functional interactions
Reactome functional interaction network. Organism: Homo sapiens.

INHBA acts on [activation, same complex, same reaction] INHA.
INHBA acts on [catalysis] SMAD2, SMAD3.
INHBA inhibits (-) [inhibition, same complex, same reaction, shared input] INHBB.
INHBA inhibits (-) [inhibition, same complex, shared input] ACVR1B, ACVR1C, ACVR2B.
INHBA inhibits (-) [inhibition] BMP2, BMPR1A, BMPR1B, BMPR2.
INHBA is acted on by [expression control] ATF1, CREB1, CTCF, RAD21.
INHBA is functionally linked, without direction, to [activation, inhibition] CGA, FSHB.
INHBA is functionally linked, without direction, to [same complex, same reaction, shared input] ACVR2A, TGFBR3.
INHBA is functionally linked, without direction, to [same complex, shared input] ACVRL1, ENG, FST, FSTL3.
INHBA is functionally linked, without direction, to [same reaction] INHBC, INHBE.
INHBA is functionally linked, without direction, to [shared input] ACVR1, FKBP1A.